acetylcholinesterase
Rhea reaction RHEA:17561

Enzyme classification: EC 3.1.1.7, acetylcholinesterase
Equation: acetylcholine + H2O = choline + acetate + H(+)
Left side:
- acetylcholine: CHEBI:15355; formula C7H16NO2, charge 1; SMILES CC(=O)OCC[N+](C)(C)C
- H2O [water]: CHEBI:15377; formula H2O, charge 0; SMILES O
Right side:
- choline: CHEBI:15354; formula C5H14NO, charge 1; SMILES C[N+](C)(C)CCO
- acetate: CHEBI:30089; formula C2H3O2, charge -1; SMILES CC(=O)[O-]
- H(+) [hydron]: CHEBI:15378; formula H, charge 1; SMILES [H+]
Reaction SMILES (left to right): CC(=O)OCC[N+](C)(C)C.[H]O[H]>>C[N+](C)(C)CCO.CC(=O)[O-].[H+]
Status: approved, chemically balanced.
Gene Ontology function: GO:0003990 acetylcholinesterase activity
Cross-references: MetaCyc ACETYLCHOLINESTERASE-RXN; Reactome R-HSA-372519.6; KEGG R01026

Enzymes curated in Swiss-Prot (26 proteins, 25 organisms):
- Bungarus fasciatus (Banded krait) (Pseudoboa fasciata): ACHE, Acetylcholinesterase (Q92035; experimental; PMID:25411244, PMID:4197660, PMID:8674549, PMID:9545320)
- Culex quinquefasciatus (Southern house mosquito) (Culex pungens): ACE-1, Acetylcholinesterase (Q867X2; experimental; PMID:12736674)
- Danio rerio (Zebrafish) (Brachydanio rerio): ache, Acetylcholinesterase (Q9DDE3; physiological direction left-to-right; experimental; PMID:11016933)
- Homo sapiens (Human): ACHE, Acetylcholinesterase (P22303; physiological direction left-to-right; experimental; PMID:1517212)
- Rattus norvegicus (Rat): Ache, Acetylcholinesterase (P37136; physiological direction left-to-right; experimental; PMID:8417155)
- Anopheles gambiae (African malaria mosquito): Ace, Acetylcholinesterase (Q869C3; by similarity)
- Anopheles stephensi (Indo-Pakistan malaria mosquito): Acetylcholinesterase (P56161)
- Bos taurus (Bovine): ACHE, Acetylcholinesterase (P23795)
- Caenorhabditis briggsae: ace-1, Acetylcholinesterase 1 (Q27459); ace-4, Acetylcholinesterase 4 (Q9NDG8)
- Caenorhabditis elegans: ace-1, Acetylcholinesterase 1 (P38433; physiological direction left-to-right; curator inference; PMID:8144590)
- Culex pipiens (House mosquito): ACHE1, Acetylcholinesterase (Q86GC8; by similarity)
- Culex pipiens pipiens (Northern house mosquito): ACE-1, Acetylcholinesterase (Q867X3; by similarity)
- Culex torrentium (Mosquito): ACE-1, Acetylcholinesterase (Q86GC9; by similarity)
- Drosophila melanogaster (Fruit fly): Ace, Acetylcholinesterase (P07140)
- Electrophorus electricus (Electric eel) (Gymnotus electricus): ache, Acetylcholinesterase (O42275)
- Felis catus (Cat) (Felis silvestris catus): ACHE, Acetylcholinesterase (O62763)
- Gallus gallus (Chicken): ACHE, Acetylcholinesterase (P36196)
- Leptinotarsa decemlineata (Colorado potato beetle) (Doryphora decemlineata): Acetylcholinesterase (Q27677)
- Mus musculus (Mouse): Ache, Acetylcholinesterase (P21836)
- Myxine glutinosa (Atlantic hagfish): ache, Acetylcholinesterase (Q92081)
- Naja oxiana (Central Asian cobra) (Oxus cobra): ACHE, Acetylcholinesterase (Q7LZG1; by similarity)
- Oryctolagus cuniculus (Rabbit): ACHE, Acetylcholinesterase (Q29499)
- Tetronarce californica (Pacific electric ray) (Torpedo californica): ache, Acetylcholinesterase (P04058)
- Torpedo marmorata (Marbled electric ray): ache, Acetylcholinesterase (P07692)
- Trittame loki (Brush-footed trapdoor spider): Acetylcholinesterase-1 (W4VSJ0)

Literature: PMID:5073758, PMID:14885021, PMID:18586019, PMID:25411244, PMID:31176713, PMID:8321908
